Organism: Thermoanaerobacter ethanolicus X514
Source: RegPrecise 3
Regulator type: Transcription factor
Regulation mode: repressor
Size: 6 genes in 3 operons
Method: comparative genomics reconstruction; positions are relative to the first gene's start codon

Regulated operons:
- glgB. Sites: TTGCGCAAAAATTTGCACAA at -154 (score 5.6); TTATGAAAGCGATTGCCTAA at -96 (score 4.9). Genes: glgB (Teth514_1781): Alpha amylase, catalytic region.
- glgP2. Site: TTGTGCAAACACTTGCATAA at -74 (score 6.2). Genes: glgP2 (Teth514_1209): Glycogen phosphorylase (EC 2.4.1.1).
- amyA-malE-malF-malG. Site: ATGAGCAAAAGCTTGCAGAA at -230 (score 5.5). Genes: amyA (Teth514_1180): Cyclomaltodextrin glucanotransferase (EC 2.4.1.19); Maltogenic alpha-amylase (EC 3.2.1.133); malE (Teth514_1181): Maltose/maltodextrin ABC transporter, substrate binding protein; malF (Teth514_1182): Maltose/maltodextrin ABC transporter, permease protein 1; malG (Teth514_1183): Maltose/maltodextrin ABC transporter, permease protein 2.

Regulon: MalR2 regulon
Biological process: Maltose utilization; Maltodextrin utilization
Effector: Maltose
Regulator family: LacI
Regulator locus tag: Teth514_0582
Regulog: MalR2 - Thermoanaerobacterales
